Fuc-alpha1->2Gal-beta1->3GlcNAc-beta1->3Gal-beta1->4Glc-beta1-1'Cer (cpd12834) in ModelSEED biochemistry

formula C51H89N2O27R, charge 0, mass 1162.0; SMILES *C(=O)N[C@@H](CO[C@@H]1O[C@H](CO)[C@@H](O[C@@H]2O[C@H](CO)[C@H](O)[C@H](O[C@@H]3O[C@H](CO)[C@@H](O)[C@H](O[C@@H]4O[C@H](CO)[C@H](O)[C@H](O)[C@H]4O[C@@H]4O[C@@H](C)[C@@H](O)[C@@H](O)[C@@H]4O)[C@H]3NC(C)=O)[C@H]2O)[C@H](O)[C@H]1O)[C@H](O)/C=C/CCCCCCCCCCCCC

Synonyms: Fucalpha1-2Galbeta3GlcNAcbeta3Galbeta4Glcbeta1-1'Cer; H type 1 glycolipid; IV2-a-Fuc-Lc4Cer(d18:1(4E)); IV2Fuc-Lc4Cer(d18:1(4E)); N-[(2S,3R,4E)-1-{[6-deoxy-alpha-L-galactopyranosyl-(1->2)-beta-D-galactopyranosyl-(1->3)-2-acetamido-2-deoxy-beta-D-glucopyranosyl-(1->3)-beta-D-galactopyranosyl-(1->4)-beta-D-glucopyranosyl]oxy}-3-hydroxyoctadec-4-en-2-yl]alkanamide; N-[(2S,3R,4E)-1-{[alpha-L-fucopyranosyl-(1->2)-beta-D-galactopyranosyl-(1->3)-2-acetamido-2-deoxy-beta-D-glucopyranosyl-(1->3)-beta-D-galactopyranosyl-(1->4)-beta-D-glucopyranosyl]oxy}-3-hydroxyoctadec-4-en-2-yl]alkanamide; alpha-Fuc-(1->2)-beta-Gal-(1->3)-beta-GlcNAc-(1->3)-beta-Gal-(1->4)-beta-Glc-(1->1')-Cer; alpha-L-Fucp-(1->2)-beta-D-Galp-(1->3)-beta-D-GlcpNAc-(1->3)-beta-D-Galp-(1->4)-beta-D-Glcp-(1->1')-Cer

KEGG C06131; ChEBI 28743; BiGG fucgalacglcgalgluside_hs

Formed in:
- GDP-L-fucose + Lc4Cer <=> GDP + H+ + Fuc-alpha1->2Gal-beta1->3GlcNAc-beta1->3Gal-beta1->4Glc-beta1-1'Cer (rxn06756)
- UDP + H+ + Gal-alpha1->3(Fuc-alpha1->2)Gal-beta1->3GlcNAc-beta1->3LacCer <=> UDP-galactose + Fuc-alpha1->2Gal-beta1->3GlcNAc-beta1->3Gal-beta1->4Glc-beta1-1'Cer (rxn06856)
- Lc4Cer + GDP-beta-L-fucose <=> GDP + H+ + Fuc-alpha1->2Gal-beta1->3GlcNAc-beta1->3Gal-beta1->4Glc-beta1-1'Cer (rxn50057)
Consumed in:
- UDP-N-acetyl-D-galactosamine + Fuc-alpha1->2Gal-beta1->3GlcNAc-beta1->3Gal-beta1->4Glc-beta1-1'Cer <=> UDP + H+ + Type A glycolipid (rxn06857)